Organism: Pseudomonas aeruginosa PAO1
Location: Cell inner membrane; Peripheral membrane protein
General function: Involved in nucleotide binding
Specific function: Part of the ABC transporter complex cysAWTP involved in sulfate/thiosulfate import. Responsible for energy coupling to the transport system

Reactions
Adenosine triphosphate + Water + Sulfate => Adenosine diphosphate + Phosphate + Hydrogen ion + Sulfate + ADP

Metabolites
Adenosine triphosphate; ADP; Hydrogen ion; Inorganic phosphate; Molybdate; Phosphate; Selenite; Selenocystathionine; Sulfate; Thiosulfate; Water

Gene Ontology
Component: ATP-binding cassette (ABC) transporter complex; cell part; macromolecular complex; membrane; protein complex
Function: active transmembrane transporter activity; adenyl nucleotide binding; adenyl ribonucleotide binding; anion transmembrane transporter activity; ATP binding; ATPase activity; ATPase activity, coupled to transmembrane movement of substances; binding; catalytic activity; hydrolase activity; hydrolase activity, acting on acid anhydrides; hydrolase activity, acting on acid anhydrides, catalyzing transmembrane movement of substances; hydrolase activity, acting on acid anhydrides, in phosphorus-containing anhydrides; inorganic anion transmembrane transporter activity; ion transmembrane transporter activity; nucleoside binding; nucleoside-triphosphatase activity; nucleotide binding; P-P-bond-hydrolysis-driven transmembrane transporter activity; primary active transmembrane transporter activity; purine nucleoside binding; pyrophosphatase activity; substrate-specific transmembrane transporter activity; sulfate transmembrane transporter activity; sulfate transmembrane-transporting ATPase activity; transmembrane transporter activity; transporter activity
Process: anion transport; establishment of localization; inorganic anion transport; ion transport; sulfate transport; transport

Protein: Sulfate/thiosulfate import ATP-binding protein cysA (cysA, PA0280); also called Sulfate-transporting ATPase